One subsystem of Herrgård2008_MetabolicNetwork_Yeast (BioModels MODEL0072364382), a genome-scale metabolic model of Saccharomyces cerevisiae: 20 reactions.

- Melibiose + H2O <=> D-Galactose + D-Glucose in the cytoplasm. alpha-D-glucoside glucohydrase (EC 3.2.1.20), no gene assigned.
- Epimelibiose + H2O <=> D-Galactose + D-Mannose in the cytoplasm. Epimelibiose galactohydrolase, no gene assigned.
- 1-alpha-D-Galactosyl-myo-inositol + H2O <=> D-Galactose + myo-Inositol in the cytoplasm. 1-alpha-D-Galactosyl-myo-inositol galactohydrolase, no gene assigned.
- ATP + D-Galactose <=> ADP + alpha-D-Galactose 1-phosphate + H+ in the cytoplasm. galactokinase (EC 2.7.1.6), no gene assigned.
- alpha-D-Galactose 1-phosphate + H+ + UTP <=> Diphosphate + UDPgalactose in the cytoplasm. galactose-1-phosphate uridylyltransferase (EC 2.7.7.12), no gene assigned.
- UDPglucose <=> UDPgalactose in the cytoplasm. UDPglucose 4-epimerase (EC 5.1.3.2), no gene assigned.
- alpha-D-Galactose 1-phosphate + UDPglucose <=> D-Glucose 1-phosphate + UDPgalactose in the cytoplasm. UDPglucose--hexose-1-phosphate uridylyltransferase (EC 2.7.7.12), no gene assigned.
- D-Glucose 1-phosphate + H+ + UTP <=> Diphosphate + UDPglucose in the cytoplasm. UTP-glucose-1-phosphate uridylyltransferase (EC 2.7.7.9), no gene assigned.
- D-Glucose 1-phosphate + H+ + UTP <=> Diphosphate + UDPglucose in the cytoplasm. UTP-glucose-1-phosphate uridylyltransferase (EC 2.7.7.9), no gene assigned.
- H2O + Melibiose <=> D-Galactose + D-Glucose in the cytoplasm. a-galactosidase (melibiose), no gene assigned.
- Galactosylglycerol + H2O <=> D-Galactose + Glycerol in the cytoplasm. Galactosylglycerol galactohydrolase, no gene assigned.
- H2O + melibiitol <=> D-Galactose + D-Sorbitol in the cytoplasm. Melibiitol galactohydrolase, no gene assigned.
- H2O + Raffinose <=> D-Galactose + Sucrose in the cytoplasm. Raffinose galactohydrolase, no gene assigned.
- H2O + Maltose <=> 2 D-Glucose in the cytoplasm. alpha-glucosidase (EC 3.2.1.20), no gene assigned.
- H2O + Maltose <=> 2 D-Glucose in the cytoplasm. alpha-glucosidase (EC 3.2.1.20), no gene assigned.
- H2O + Maltose <=> 2 D-Glucose in the cytoplasm. alpha-glucosidase (EC 3.2.1.20), no gene assigned.
- H2O + Maltose <=> 2 D-Glucose in the cytoplasm. alpha-glucosidase, no gene assigned.
- H2O + Maltose <=> 2 D-Glucose in the cytoplasm. alpha-glucosidase (EC 3.2.1.20), no gene assigned.
- H2O + Maltose <=> 2 D-Glucose in the cytoplasm. alpha-glucosidase (EC 3.2.1.20), no gene assigned.
- H2O + Maltose <=> 2 D-Glucose in the cytoplasm. alpha-glucosidase (EC 3.2.1.20), no gene assigned.

Subsystem: Galactose metabolism